# GDP-L-fucose + G00081 <=> GDP + Trifucosyl Lewis y
KEGG reaction R06227

Equation
GDP-L-fucose + G00081 <=> GDP + Trifucosyl Lewis y

Pathways
* Glycosphingolipid biosynthesis - lacto and neolacto series (map00601)

Enzymes
* 4-galactosyl-N-acetylglucosaminide 3-alpha-L-fucosyltransferase (EC 2.4.1.152)
* 3-galactosyl-N-acetylglucosaminide 4-alpha-L-fucosyltransferase (EC 2.4.1.65)
* (EC 2.4.1.-)

Orthologs
* galactoside 3(4)-fucosyltransferase 3 (FUT3, K00716): human FUT3
* 4-galactosyl-N-acetylglucosaminide 3-alpha-L-fucosyltransferase (FUT9, K03663): human FUT9
* galactoside alpha-1,3-fucosyltransferase 4 (FUT4, K07632): human FUT4
* galactoside alpha-1,3-fucosyltransferase 5 (FUT5, K07633): human FUT5
* galactoside alpha-1,3-fucosyltransferase 6 (FUT6, K07634): human FUT6
